Il12b: innate immunity interactions
Curated in InnateDB. Organism: Mus musculus.

Atf3 interacts with Il12b (physical association; Il12b dna). chromatin immunoprecipitation assay, bone marrow macrophage, bone marrow-derived macrophage, PMID 24317040
Atf3 interacts with Il12b (transcriptional regulation). chromatin immunoprecipitation array, bone marrow macrophage, PMID 24317040
Complex of 3 interactors (physical association). competition binding, fibroblast, kidney, PMID 8958964; competition binding, fibroblast, kidney, PMID 9498755
Complex of 3 interactors (physical association). saturation binding, PMID 10382764
Complex of 3 interactors (physical association; Il12a dna). competition binding, fibroblast, kidney, PMID 7911493
Complex of 3 interactors (physical association; Il12b dna). chromatin immunoprecipitation assays, macrophage, liver, PMID 19299558
Disulfide bond between Il12b and Il23a (disulfide bond). anti bait coimmunoprecipitation, embryonic kidney cell line, PMID 11114383; anti tag coimmunoprecipitation, embryonic kidney cell line, PMID 11114383
Il12b interacts with Etv6 (physical association; Il12b dna). chromatin immunoprecipitation assays, macrophage, liver, PMID 19299558
Il12b interacts with Gtf2b (physical association; Il12b dna). affinity chromatography technology, macrophage, ascites, PMID 19487420
Il12b interacts with Irf1 (physical association; Irf1 dna, Il12b dna). unspecified method, PMID 12517966; affinity chromatography technology, macrophage, ascites, PMID 19487420; affinity chromatography technology, macrophage, ascites, PMID 12417340
Il12b interacts with Irf8 (physical association; Il12b dna). electrophoretic mobility supershift assay, macrophage, ascites, PMID 12876285; affinity chromatography technology, macrophage, ascites, PMID 12876285; chromatin immunoprecipitation assays, macrophage, ascites, PMID 12876285; unspecified method, PMID 12876285; unspecified method, PMID 12517966; affinity chromatography technology, macrophage, ascites, PMID 19487420; chromatin immunoprecipitation assays, dendritic cell, bone marrow, PMID 18055870; affinity chromatography technology, macrophage, ascites, PMID 12417340
Il12b interacts with Junb (transcriptional regulation; Il12b dna). chromatin immunoprecipitation assay, dendritic cell, bone marrow-derived dendritic cell, PMID 20221401
Il12b interacts with Mir10a (transcriptional regulation; Mir10a rna, Il12b rna). enzymatic study, PMID 22068236
Il12b interacts with Ncor2 (physical association; Il12b dna). chromatin immunoprecipitation assays, macrophage, PMID 19299558
Il12b interacts with Nfatc2 (physical association; Il12b dna). electrophoretic mobility supershift assay, macrophage, ascites, PMID 12876285; unspecified method, PMID 12876285
Il12b interacts with Nfatc4 (physical association; Il12b dna). electrophoretic mobility supershift assay, macrophage, ascites, PMID 12876285; unspecified method, PMID 12876285
Il12b interacts with Nfkb1 (physical association). chromatin immunoprecipitation assays, macrophage, PMID 19299558; electrophoretic mobility supershift assay, peritoneal macrophage, PMID 12077291
Il12b interacts with Nfkb1 (physical association; Il12b dna). chromatin immunoprecipitation assays, macrophage, PMID 19299558; electrophoretic mobility supershift assay, peritoneal macrophage, PMID 12077291
Il12b physically interacts with Irf1 (physical interaction; Il12b as promoter). chromatin immunoprecipitation assays, peritoneal macrophage, peritoneum, PMID 12517966
Il12b physically interacts with Nfkb1 (physical interaction; Il12b dna). chromatin immunoprecipitation assays, macrophage, bone marrow, PMID 17982049
Il12rb1 interacts with Il12b (physical association). competition binding, PMID 10382764; fluorescence-activated cell sorting, PMID 11114383
Irf4 interacts with Il12b (physical association; Il12b dna). electrophoretic mobility supershift assay, macrophage, ascites, PMID 12876285; unspecified method, PMID 12876285
Irf5 interacts with Il12b (physical association; Il12b dna). chromatin immunoprecipitation assays, macrophage, ascites, PMID 15665823
Nfatc1 interacts with Il12b (physical association; Il12b dna). electrophoretic mobility supershift assay, macrophage, ascites, PMID 12876285; affinity chromatography technology, macrophage, ascites, PMID 12876285; chromatin immunoprecipitation assays, macrophage, ascites, PMID 12876285; unspecified method, PMID 12876285
Nfil3 interacts with Il12b (transcriptional regulation; Il12b dna). chromatin immunoprecipitation assay, macrophage, bone marrow, PMID 21383239
Rel interacts with Il12b (physical association). chromatin immunoprecipitation assays, macrophage, PMID 19299558; electrophoretic mobility supershift assay, peritoneal macrophage, PMID 12077291; chromatin immunoprecipitation assays, macrophage, bone marrow, PMID 15858576; chromatin immunoprecipitation assays, dendritic cell, bone marrow, PMID 15251981; unspecified method, PMID 9234715; chromatin immunoprecipitation assay, macrophage, bone marrow, PMID 25565375
Rel interacts with Il12b (physical association; Il12b dna). chromatin immunoprecipitation assays, macrophage, PMID 19299558; electrophoretic mobility supershift assay, peritoneal macrophage, PMID 12077291; chromatin immunoprecipitation assays, macrophage, bone marrow, PMID 15858576; chromatin immunoprecipitation assays, dendritic cell, bone marrow, PMID 15251981; unspecified method, PMID 9234715; chromatin immunoprecipitation assay, macrophage, bone marrow, PMID 25565375
Rel physically interacts with Il12b (physical interaction; Il12b dna). chromatin immunoprecipitation assays, macrophage, bone marrow, PMID 17982049
Rela interacts with Il12b (physical association). chromatin immunoprecipitation assays, macrophage, bone marrow, PMID 15858576; chromatin immunoprecipitation assays, dendritic cell, bone marrow, PMID 15251981; chromatin immunoprecipitation assay, dendritic cell, bone marrow-derived dendritic cell, PMID 20221401
Rela interacts with Il12b (physical association; Il12b dna). chromatin immunoprecipitation assays, macrophage, bone marrow, PMID 15858576; chromatin immunoprecipitation assays, dendritic cell, bone marrow, PMID 15251981; chromatin immunoprecipitation assay, dendritic cell, bone marrow-derived dendritic cell, PMID 20221401
Rela physically interacts with Il12b (physical interaction; Il12b dna). chromatin immunoprecipitation assays, macrophage, bone marrow, PMID 17982049